Type: protein
Organism: Homo sapiens

Targets:
- [this protein] up-regulates the activity of ACP1 by phosphorylation at Tyr133, Tyr132. PMID 9038134
- [this protein] up-regulates AGAP2 by phosphorylation at Tyr1130, Tyr1038. PMID 16841086
- [this protein] up-regulates the quantity of APP by phosphorylation at Tyr757. PMID 18089558
- [this protein] up-regulates the activity of BCAR1 by phosphorylation. PMID 24586768
- [this protein] up-regulates the activity of BCR-Dk (complex) by phosphorylation. PMID 32323266
- [this protein] up-regulates the activity of BCR-Dl (complex) by phosphorylation. PMID 32323266
- [this protein] up-regulates the activity of BCR-Mk (complex) by phosphorylation. PMID 32323266
- [this protein] up-regulates the activity of BCR-Ml (complex) by phosphorylation. PMID 32323266
- [this protein] up-regulates the activity of BSG by phosphorylation at Tyr140, Tyr183. PMID 32291412
- [this protein] up-regulates the activity of CBL by phosphorylation at Tyr731. PMID 9890970
- [this protein] up-regulates the activity of CD300LB by phosphorylation at Tyr188. PMID 16920917
- [this protein] up-regulates the activity of CD300LF by phosphorylation at Tyr236, Tyr263. PMID 17202342
- [this protein] up-regulates the activity of CD79A by phosphorylation at Tyr199. PMID 9531288
- [this protein] up-regulates the activity of CD79B by phosphorylation at Tyr207, Tyr196. PMID 9531288
- [this protein] up-regulates the activity of CDK5 by phosphorylation at Tyr15. PMID 14757045
- [this protein] up-regulates the activity of CLIC5 by phosphorylation at Tyr33. PMID 10930415
- [this protein] stabilizes CTLA4 by phosphorylation at Tyr201. PMID 9973379
- [this protein] up-regulates the activity of CYTH1 by phosphorylation. PMID 26224309
- [this protein] up-regulates the activity of DCBLD2 by phosphorylation at Tyr677, Tyr732, Tyr666, Tyr621, Tyr655, Tyr750, Tyr565. PMID 23770091
- [this protein] up-regulates the activity of DCC by phosphorylation at Tyr1261, Tyr1420. PMID 15557120
- [this protein] up-regulates the activity of DLG2 by phosphorylation at Tyr348. PMID 13129934
- [this protein] up-regulates DLG4 by phosphorylation at Tyr523. PMID 18721130
- [this protein] up-regulates the activity of FCGR2A by phosphorylation at Tyr304, Tyr288. PMID 8756631
- [this protein] up-regulates the activity of FCGR2C by phosphorylation at Tyr294. PMID 8756631
- [this protein] up-regulates the activity of FLT3 by phosphorylation. PMID 26848862
- [this protein] up-regulates the activity of FYB1 by phosphorylation at Tyr651, Tyr595. PMID 10570256
- [this protein] up-regulates the activity of [this protein] by phosphorylation at Tyr30, Tyr420, Tyr39, Tyr28. PMID 9425276
- [this protein] up-regulates [this protein] by phosphorylation at Tyr420. PMID 22080863
- [this protein] up-regulates the activity of GAB2 by phosphorylation. PMID 33827252
- [this protein] up-regulates the activity of GRIN2A by phosphorylation at Tyr1105, Tyr1387, Tyr1267. PMID 10195142
- [this protein] up-regulates GRIN2A by phosphorylation at Tyr1325. PMID 19834457
- [this protein] up-regulates the activity of GRIN2B by phosphorylation at Tyr1474. PMID 11483655
- [this protein] up-regulates the quantity of IFITM3 by phosphorylation at Tyr20. PMID 24627473
- [this protein] up-regulates ITPR1 by phosphorylation at Tyr353. PMID 14761954
- [this protein] up-regulates the activity of JUP by phosphorylation at Tyr550. PMID 14517306
- [this protein] up-regulates the activity of KCND3 by phosphorylation at Tyr108. PMID 22198508
- [this protein] up-regulates the activity of KHDRBS1 by phosphorylation. PMID 17371836
- [this protein] up-regulates the activity of KIRREL1 by phosphorylation at Tyr606, Tyr605. PMID 18258597
- [this protein] up-regulates LAT by phosphorylation at Tyr200, Tyr220. PMID 16938345
- [this protein] up-regulates the quantity of LRP8 by phosphorylation. PMID 25340851
- [this protein] up-regulates the activity of MAG by phosphorylation at Tyr620. PMID 7525550
- [this protein] up-regulates the activity of MAPK14 by phosphorylation at Tyr323. PMID 15735648
- [this protein] up-regulates MAPK14 by phosphorylation at Tyr323. PMID 15735648
- [this protein] up-regulates MED28 by phosphorylation at Tyr64. PMID 16899217
- [this protein] up-regulates the activity of NPHS1 by phosphorylation. PMID 12668668
- [this protein] up-regulates the activity of NTRK1 by phosphorylation. PMID 16860569
- [this protein] up-regulates the activity of PAG1 by phosphorylation. PMID 12218089
- [this protein] up-regulates the activity of PGD by phosphorylation at Tyr481. PMID 30824700
- [this protein] up-regulates the activity of PLCG2 by phosphorylation at Tyr753, Tyr759. PMID 7682059
- [this protein] up-regulates the activity of PLEKHG1 by phosphorylation. PMID 35031323
- [this protein] up-regulates the activity of PRKACA by phosphorylation at Tyr70. PMID 30274258
- [this protein] up-regulates the activity of PRKCD by phosphorylation at Tyr313. PMID 33995031
- [this protein] up-regulates PRKCQ by phosphorylation. PMID 10383400
- [this protein] up-regulates the activity of PTGS2 by phosphorylation at Tyr446. PMID 24970799
- [this protein] up-regulates the activity of PTK2 by phosphorylation at Tyr397. PMID 19917775
- [this protein] up-regulates the activity of PTPN6 by phosphorylation at Ser591. PMID 28811476
- [this protein] up-regulates the activity of PTPRF by phosphorylation. PMID 12496362
- [this protein] up-regulates the activity of PTPRJ by phosphorylation at Tyr1320, Tyr1311. PMID 22898603
- [this protein] up-regulates RPS6KA3 by phosphorylation at Tyr529. PMID 18156174
- [this protein] up-regulates the activity of SCN9A by phosphorylation. PMID 29790812
- [this protein] up-regulates SHC1 by phosphorylation at Tyr349, Tyr350, Tyr427. PMID 9710204, PMID 9741627
- [this protein] up-regulates the activity of SLAMF1 by phosphorylation at Tyr307, Tyr327, Tyr281. PMID 11806999
- [this protein] up-regulates the activity of TGFB1I1 by phosphorylation at Tyr60. PMID 10838081
- [this protein] up-regulates the activity of TOM1L1 by phosphorylation at Tyr460. PMID 11711534
- [this protein] up-regulates the activity of TRIO by phosphorylation at Tyr2681. PMID 23230270
- [this protein] up-regulates the activity of TRPC6 by phosphorylation. PMID 21471003
- [this protein] up-regulates the activity of TRPV4 by phosphorylation. PMID 34575985
- [this protein] up-regulates the activity of TXK by phosphorylation at Tyr420. PMID 11353545
- [this protein] up-regulates VAV1 by phosphorylation. PMID 11005864
- [this protein] up-regulates the activity of WAS by phosphorylation at Tyr291. PMID 14707117
- [this protein] up-regulates the activity of ZAP70 by phosphorylation. PMID 23150273
- [this protein] stabilizes ZDHHC5 by phosphorylation at Tyr533. PMID 26334723
- [this protein] down-regulates ARHGAP33 by phosphorylation at Tyr406. PMID 16777849
- [this protein] down-regulates the activity of CAV1 by phosphorylation at Tyr14. PMID 12921535
- [this protein] down-regulates CHN2 by phosphorylation at Tyr21. PMID 17560670
- [this protein] down-regulates the activity of CNN1 by phosphorylation at Tyr261, Tyr182. PMID 15206927
- [this protein] down-regulates the activity of CNN3 by phosphorylation at Tyr261. PMID 15206927
- [this protein] down-regulates the activity of CTNNB1 by phosphorylation at Tyr142. PMID 12640114
- [this protein] down-regulates the activity of DAB1 by phosphorylation. PMID 21534960
- [this protein] down-regulates GRB10 by phosphorylation at Tyr67. PMID 10871840
- [this protein] down-regulates the activity of H3-3A by phosphorylation at Ser11. PMID 15537652
- [this protein] down-regulates the activity of IKBKG by phosphorylation at Tyr374. PMID 23131831
- [this protein] down-regulates the activity of ITCH by phosphorylation at Tyr420. PMID 16387660
- [this protein] down-regulates the activity of JUP by phosphorylation at Tyr550. PMID 14517306
- [this protein] down-regulates the activity of LCK by phosphorylation at Tyr505. PMID 22043010
- [this protein] down-regulates LCP2 by phosphorylation. PMID 9047237
- [this protein] down-regulates MAPT by phosphorylation at Tyr18. PMID 14999081
- [this protein] down-regulates the quantity of NFE2L2 by phosphorylation at Tyr576. PMID 23434765
- [this protein] down-regulates the activity of NOX4 by phosphorylation at Tyr566. PMID 27525436
- [this protein] down-regulates the activity of PRKAA2 by phosphorylation at Tyr436. PMID 27626315
- [this protein] down-regulates the activity of PTPRT by phosphorylation at Tyr915. PMID 19816407
- [this protein] down-regulates SCN5A by phosphorylation at Tyr1495. PMID 15831816
- [this protein] down-regulates the activity of STK11 by phosphorylation at Tyr261. PMID 20142099
- [this protein] acts, with unknown effect, on CD5 by phosphorylation at Tyr453, Tyr487. PMID 11298344
- [this protein] acts, with unknown effect, on CTLA4 by phosphorylation at Tyr218. PMID 9973379
- [this protein] acts, with unknown effect, on GRIN2B by phosphorylation at Tyr1039, Tyr1336, Tyr1474, Tyr1109, Tyr1252, Tyr1070, Tyr932. PMID 11024032, PMID 11483655
- [this protein] acts, with unknown effect, on Histone H3 (protein family) by phosphorylation. PMID 15537652
- [this protein] acts, with unknown effect, on NMT1 by phosphorylation at Tyr180. PMID 11594778

Regulator: FYN
Identifier: P06241
Protein name: Tyrosine-protein kinase Fyn